MNXR120516: N-acetylmuramoyl-L-alanine amidase

Reaction: peptidoglycan dimer with a single pentapeptide stem (meso-diaminopimelate containing) (MNXM166808) + L-alanyl-gamma-D-glutamyl-meso-2,6-diaminopimeloyl-D-alanyl-D-alanine (MNXM737733) = peptidoglycan dimer with pentapeptide stems (meso-diaminopimelate containing) (MNXM741012) + H2O (WATER)
Mass and charge balanced.
Compounds:
- peptidoglycan dimer with a single pentapeptide stem (meso-diaminopimelate containing) (MNXM166808; metacycM:CPD-18259), C59H93N10O34, charge -3, SMILES CC(=O)N[C@H]1[C@H](O[C@H]2[C@H](O[C@H](C)C(=O)N[C@@H](C)C(=O)N[C@H](CCC(=O)N[C@@H](CCC[C@@H]([NH3+])C(=O)[O-])C(=O)N[C@H](C)C(=O)N[C@H](C)C(=O)[O-])C(=O)[O-])[C@@H](NC(C)=O)C(O)O[C@@H]2CO)O[C@H](CO)[C@@H](O[C@@H]2O[C@H](CO)[C@@H](O[C@@H]3O[C@H](CO)[C@@H](O)[C@H](O)[C@H]3NC(C)=O)[C@H](O[C@H](C)C(=O)[O-])[C@H]2NC(C)=O)[C@@H]1O
- L-alanyl-gamma-D-glutamyl-meso-2,6-diaminopimeloyl-D-alanyl-D-alanine (MNXM737733; metacycM:CPD0-1085), C21H35N6O10, charge -1, SMILES C[C@H]([NH3+])C(=O)N[C@H](CCC(=O)N[C@@H](CCC[C@@H]([NH3+])C(=O)[O-])C(=O)N[C@H](C)C(=O)N[C@H](C)C(=O)[O-])C(=O)[O-]
- peptidoglycan dimer with pentapeptide stems (meso-diaminopimelate containing) (MNXM741012; metacycM:CPD0-2283), C80H126N16O43, charge -4, SMILES CC(=O)N[C@@H]1[C@@H](O[C@H](C)C(=O)N[C@@H](C)C(=O)N[C@H](CCC(=O)N[C@@H](CCC[C@@H]([NH3+])C(=O)[O-])C(=O)N[C@H](C)C(=O)N[C@H](C)C(=O)[O-])C(=O)[O-])[C@H](O[C@@H]2O[C@H](CO)[C@@H](OC3O[C@H](CO)[C@@H](O[C@@H]4O[C@H](CO)[C@@H](O)[C@H](O)[C@H]4NC(C)=O)[C@H](O[C@H](C)C(=O)N[C@@H](C)C(=O)N[C@H](CCC(=O)N[C@@H](CCC[C@@H]([NH3+])C(=O)[O-])C(=O)N[C@H](C)C(=O)N[C@H](C)C(=O)[O-])C(=O)[O-])[C@H]3NC(C)=O)[C@H](O)[C@H]2NC(C)=O)[C@@H](CO)O[C@@H]1O
- H2O (WATER; mnx:WATER), H2O, charge 0, SMILES [H]O[H]
EC numbers: 3.5.1.28 (N-acetylmuramoyl-L-alanine amidase)

The same reaction in each source database:
- MetaCyc RXN-16938: peptidoglycan dimer with pentapeptide stems (meso-diaminopimelate containing) + H2O => peptidoglycan dimer with a single pentapeptide stem (meso-diaminopimelate containing) + L-alanyl-gamma-D-glutamyl-meso-2,6-diaminopimeloyl-D-alanyl-D-alanine
- ModelSEED rxn42427: H2O + two linked disacharide pentapeptide murein units (uncrosslinked, middle of chain) = L-Ala-D-Glu-meso-A2pm-D-Ala-D-Ala + a peptidoglycan dimer with pentapeptide stem (meso-diaminopimelate containing)
